SynGO synapse annotation of Rps24
Organism: Mus musculus
Type: Gene Ontology causal activity model
Rationale: 18/5/2018 Pim rule: NAS_CPLX_1 rationale: Ribosomes are present in the axonal compartment (Fig.1, RL22 used as marker protein using the RiboTag mouse line; electron and fluorescence microscopy) and protein translation is shown to occur in this compartment (PMID:27321671). RS24 is a generally accepted constituent of the ribosome. No functions of RS24 are known independent from the ribosomal complex. Inference to term "translation (GO:0006412)" occurs_in "presynapse (GO:0098793)" is trivial. C_ref CC: SynGO ID #1681 ("presynaptic ribosome") P_inf CC: SynGO ID #3210 P_inf CC additional: - Distler et al.(2014), PMID:25211037, Table S1, prep:synapse Complex membership: RS24 protein is a fixed member of the 40S ribosomal subunit complex. - Shown in crystal structure (PMID:28138070, see Fig.1, name: es24) - GO annotations to "structural constituent of ribosome (GO:0003735)" (ISO and IEA). Experimental description: "In-depth protein profiling of the postsynaptic density from mouse hippocampus using data-independent acquisition proteomics."

Annotated activities:
1. activity of Rps24 [author statement without traceable support: PMID 25211037]
   part of: translation at presynapse [PMID 25211037]

Gene products: Rps24